bis(guanylyl molybdopterin) cofactor sulfurylation (MetaCyc pathway; reactions matched in BKMS-react)

-  (EC 2.8.1): [bis(guanylyl molybdopterin) cofactor chaperone]-bis(guanylyl molybdopterin) cofactor + [bis(guanylyl molybdopterin) cofactor chaperone]-S-sulfanyl-L-cysteine + reduced two electron carrier = [bis(guanylyl molybdopterin) cofactor chaperone]-L-cysteine + sulfo-bis(guanylyl molybdopterin) cofactor + H2O + oxidized electron carrier
   note: Note: this reaction, as defined by the enzyme commission based on the literature, is unbalanced regarding charge, and indicates that an as yet unknown factor must participate in it.; natural substrates, generic, protein
   ids: MetaCyc RXN-21550
- no enzyme assigned: bis(guanylyl molybdopterin) cofactor + bis(guanylyl molybdopterin) cofactor chaperone = [bis(guanylyl molybdopterin) cofactor chaperone]-bis(guanylyl molybdopterin) cofactor
   note: natural substrates, protein
   ids: MetaCyc RXN-21562
- cysteine desulfurase (EC 2.8.1.7) [Homo sapiens NFS1; Mus musculus Nfs1; Saccharomyces cerevisiae S288C NFS1; Escherichia coli K-12 csdA, iscS, sufS; Arabidopsis thaliana NFS2, NIFS1; Bacillus subtilis subsp. subtilis str. 168 iscS1, iscS2, nifS, sufS]: L-cysteine + [bis(guanylyl molybdopterin) cofactor chaperone]-L-cysteine = L-alanine + [bis(guanylyl molybdopterin) cofactor chaperone]-S-sulfanyl-L-cysteine
   note: natural substrates, protein
   ids: MetaCyc RXN-21566
Gene names in square brackets are Swiss-Prot proteins with that EC number.